Koduru2022 - Lactobacillus casei BL23 (BioModels MODEL2210190002): Citrate cycle
Organism: Lacticaseibacillus casei BL23
5 reactions and 9 genes.

1. Citrate lyase (CITL), EC 4.1.3.6
   Citrate => Acetate + Oxaloacetate  (cytoplasm)
   Genes: COBRAProtein139 [LCABL_RS10120] and COBRAProtein144 [LCABL_RS10155] and COBRAProtein143 [LCABL_RS10150] and COBRAProtein142 [LCABL_RS10145] and COBRAProtein141 [LCABL_RS10140] and COBRAProtein140 [LCABL_RS10135]

2. malate dehydrogenase (MDH), EC 1.1.1.37
   L-Malate + Nicotinamide adenine dinucleotide <=> H+ + Nicotinamide adenine dinucleotide - reduced + Oxaloacetate  (cytoplasm)
   Genes: COBRAProtein27 [LCABL_RS13545]

3. malate dehydrogenase (MDH2), EC 1.1.99.16
   L-Malate + Nicotinamide adenine dinucleotide phosphate <=> H+ + Nicotinamide adenine dinucleotide phosphate - reduced + Oxaloacetate  (cytoplasm)
   Genes: COBRAProtein27 [LCABL_RS13545]

4. 2-Oxoglutarate dehydrogenase complex (AKGDH), EC 1.8.1.4
   2-Oxoglutarate + Coenzyme A + Nicotinamide adenine dinucleotide <=> CO2 + Nicotinamide adenine dinucleotide - reduced + Succinyl-CoA  (cytoplasm)
   Genes: COBRAProtein55 [LCABL_RS07515]

5. Succinate dehydrogenase (SUCD1), EC 1.3.99.1
   FAD + Succinate <=> FADH2 + Fumarate  (cytoplasm)
   Genes: COBRAProtein590 [LCABL_RS03200]

Genes: COBRAProtein139, COBRAProtein144, COBRAProtein143, COBRAProtein142, COBRAProtein141, COBRAProtein140, COBRAProtein27, COBRAProtein55, COBRAProtein590